Curated chemical-gene interactions, Comparative Toxicogenomics Database
Organism: Mus musculus

The compound results in increased expression of mRNA:
- Atf3, Atf4, Ddit3, Ddit4, Ptgs2, Trib3 (PMID 27137931)

The compound results in decreased expression of mRNA:
- Psmd7 (PMID 27137931)

Compound: NSC305787 (MeSH C570896)
